Pathway: AMP biosynthesis via salvage pathway
Organism: Chlorobium luteolum (strain DSM 273 / BCRC 81028 / 2530) (Pelodictyon luteolum)

Class: Purine metabolism

Sub-pathway: AMP from ADP
Step 1 of 1: Adenylate kinase, gene adk (Plut_0949), UniProt Q3B4C0, EC 2.7.4.3
  AMP + ATP = 2 ADP [RHEA:12973]
  Location: Cytoplasm
  Evidence for the pathway: by sequence model

Sub-pathway: AMP from adenine
Step 1 of 1: Adenine phosphoribosyltransferase, gene apt (Plut_1727), UniProt Q3B250, EC 2.4.2.7
  AMP + diphosphate = 5-phospho-alpha-D-ribose 1-diphosphate + adenine [RHEA:16609]
  Location: Cytoplasm
  Evidence for the pathway: by sequence model
